CAV1 (Homo sapiens): relations recorded in PhosphoSitePlus

CAV1 has its phosphorylation controlled by ABL1 [PMID 8632005, 11075810, 11805080, 12135605, 12529448, 12921535 and 56 more]; FYN [PMID 8632005, 11075810, 11805080, 12135605, 12529448, 12921535 and 56 more]; SRC [PMID 8632005, 11075810, 11805080, 12036959, 12135605, 12529448 and 58 more].